Cytochrome P450 2A6 (CYP2A6, UniProt P11509)

Organism: Homo sapiens
Cofactors: Heme
EC: 1.14.13.-

Function:
Exhibits a high coumarin 7-hydroxylase activity. Can act in the hydroxylation of the anti-cancer drugs cyclophosphamide and ifosphamide. Competent in the metabolic activation of aflatoxin B1. Constitutes the major nicotine C-oxidase. Acts as a 1,4-cineole 2-exo-monooxygenase. Possesses low phenacetin O-deethylation activity.

Reactions catalysed:
Paraxanthine + Oxygen + Water => 1,7-Dimethyluric acid + Hydrogen peroxide
Cyclophosphamide + Oxygen + NADPH + Hydrogen Ion => 4-Hydroxycyclophosphamide + Water + NADP
Ifosfamide + Oxygen + NADPH + Hydrogen Ion => 4-Hydroxyifosfamide + Water + NADP
Valproic acid + Oxygen + Hydrogen Ion + NADPH => 3-Hydroxyvalproic acid + Water + NADP
Valproic acid + Oxygen + Hydrogen Ion + NADPH => 5-Hydroxyvalproic acid + Water + NADP
Valproic acid + Oxygen + NADPH + Hydrogen Ion => 4-Hydroxyvalproic acid + Water + NADP
Valproic acid + NAD => 4-ene-Valproic acid + NADH
Nicotine => Nicotine imine + Hydrogen Ion
Cotinine + Oxygen + NADH => Norcotinine + Water + Formaldehyde + NAD
Cotinine + Oxygen + NADPH + Hydrogen Ion => Hydroxycotinine + Water + NADP
Acetaminophen + NAD => NAPQI + NADH
Phenytoin arene-oxide + Water => Phenytoin dihydrodiol
Tegafur + [Reduced NADPH---hemoprotein reductase] + Oxygen => Fluorouracil + Water + Succinic aldehyde + [Oxidized NADPH---hemoprotein reductase]
Zidovudine + Oxygen + FMNH2 + NADPH => 3'-Amino-3'-deoxythymidine + Hydrogen Ion + Water + FMN + NADP